Reaction: Na(+) [side 1] + L-homoserine [side 1] + L-ornithine [side 2] = Na(+) [side 2] + L-homoserine [side 2] + L-ornithine [side 1]
Mass and charge balanced. Transport between compartments.

The same reaction in each source database:
- BiGG: L-Homoserine [cytosol] + Sodium [cytosol] + Ornithine [extracellular] = Ornithine [cytosol] + L-Homoserine [extracellular] + Sodium [extracellular]
- VMH: Sodium [extracellular] + Ornithine [cytosol] + L-homoserine [extracellular] => Sodium [cytosol] + L-homoserine [cytosol] + Ornithine [extracellular]

Names: Y+LAT2 Utilized transport

Source identifiers: BiGG r1984, VMH r1984
MetaNetX MNXR105895
